Reaction: 1,2-Diacyl-sn-glycerol(20:5(5Z,8Z,11Z,14Z,17Z)/20:5(5Z,8Z,11Z,14Z,17Z)) (MNXM1091561) + Phosphatidylethanolamine(20:5(5Z,8Z,11Z,14Z,17Z)/20:5(5Z,8Z,11Z,14Z,17Z)) (MNXM1093898) = 1-20:5(5Z,8Z,11Z,14Z,17Z)-2-lysophosphatidylethanolamine (MNXM1091657) + Triacylglycerol (20:5(5Z,8Z,11Z,14Z,17Z)/20:5(5Z,8Z,11Z,14Z,17Z)/20:5(5Z,8Z,11Z,14Z,17Z)) (MNXM1094232)
Not balanced or not checked.
Compounds:
- 1,2-Diacyl-sn-glycerol(20:5(5Z,8Z,11Z,14Z,17Z)/20:5(5Z,8Z,11Z,14Z,17Z)) (MNXM1091561; biggM:12dgr205n3)
- Phosphatidylethanolamine(20:5(5Z,8Z,11Z,14Z,17Z)/20:5(5Z,8Z,11Z,14Z,17Z)) (MNXM1093898; biggM:pe205n3)
- 1-20:5(5Z,8Z,11Z,14Z,17Z)-2-lysophosphatidylethanolamine (MNXM1091657; biggM:1agpe205)
- Triacylglycerol (20:5(5Z,8Z,11Z,14Z,17Z)/20:5(5Z,8Z,11Z,14Z,17Z)/20:5(5Z,8Z,11Z,14Z,17Z)) (MNXM1094232; biggM:tag205n3205n3205n3)

The same reaction in each source database:
- BiGG: 1-20:5(5Z,8Z,11Z,14Z,17Z)-2-lysophosphatidylethanolamine + Triacylglycerol (20:5(5Z,8Z,11Z,14Z,17Z)/20:5(5Z,8Z,11Z,14Z,17Z)/20:5(5Z,8Z,11Z,14Z,17Z)) = 1,2-Diacyl-sn-glycerol(20:5(5Z,8Z,11Z,14Z,17Z)/20:5(5Z,8Z,11Z,14Z,17Z)) + Phosphatidylethanolamine(20:5(5Z,8Z,11Z,14Z,17Z)/20:5(5Z,8Z,11Z,14Z,17Z))

Names: Phospholipid: diacylglycerol acyltransferase (20:5(5Z,8Z,11Z,14Z,17Z)/20:5(5Z,8Z,11Z,14Z,17Z)/20:5(5Z,8Z,11Z,14Z,17Z))

Source identifiers: BiGG PLDAGAT_EPA_EPA_EPA_PE_14_c
MetaNetX MNXR161128
